Pathway: spermidine biosynthesis
Organism: Shouchella clausii (strain KSM-K16) (Alkalihalobacillus clausii)

Class: Amine and polyamine biosynthesis

Sub-pathway: spermidine from putrescine
Step 1 of 1: Polyamine aminopropyltransferase, gene speE (ABC3898), UniProt Q5WB31, EC 2.5.1.16
  S-adenosyl 3-(methylsulfanyl)propylamine + putrescine = S-methyl-5'-thioadenosine + spermidine + H(+) [RHEA:12721]
  Location: Cytoplasm
  Function: Catalyzes the irreversible transfer of a propylamine group from the amino donor S-adenosylmethioninamine (decarboxy-AdoMet) to putrescine (1,4-diaminobutane) to yield spermidine.
  Evidence for the pathway: by sequence model
